Possible Drosophila melanogaster genes, matched automatically to the figure's text: PGRP-LB, PGRP-LC, InR, imd, foxo

Caption: In healthy flies, feeding bacteria under protein scarcity promotes bacterial amino-acids transfer from the gut into the hemolymph. This indirectly triggers Dilps secretion by neurosecretory cells of the central brain _leading to the systemic activation of the insulin/Tor signaling pathways and the activation of SREBP in adipocytes in order to sustain lipogenesis. Simultaneously, gut-born PGN diffuses into the hemolymph where it is degraded by the secreted amidase PGRP-LBsec. Upon chronic inflammation due to the lack of PGRP-LBsec and accumulation of PGN, the constitutive activation of the IMD signaling pathway promotes lipid depletion via inhibition of SREBP activation in adipocytes.
Paper: Gut-derived peptidoglycan remotely inhibits bacteria dependent activation of SREBP by Drosophila adipocytes. Bernard Charroux, et al. PLoS Genet. 2022 Mar;18(3):e1010098. PMC8926189, F7
Pathway figure: The role of bacterial PGN and bacterial amino-acids in lipid storage formation
